CXCL5 (Homo sapiens): relations recorded in Comparative Toxicogenomics Database
Gene-to-gene relations here were derived automatically, often by joining two papers through a shared chemical. They need not mean that one gene acts on the other.

CXCL5 catalyses a step that precedes the step catalysed by PTH [PMID 15891005, 25833952]; VDR [PMID 15883634, 16048257, 25833952].
CXCL5 changes the state of ALG2 [PMID 18997320, 25833952]; ALOX5 [PMID 7577949, 25833952]; ALPP [PMID 16815919, 25833952]; ANXA5 [PMID 11578147, 16076491, 25833952]; AOC1 [PMID 12072962, 25833952]; BID [PMID 19284563, 25833952]; CALM1 [PMID 15381065, 15628869, 25833952]; CAPN1 [PMID 25833952, 31398423]; CASR [PMID 25833952]; CDK5R1 [PMID 18242949, 25833952]; CP [PMID 17242517, 25833952]; F8 [PMID 11513607, 25833952]; GABBR1 [PMID 15627515, 25833952]; GABBR2 [PMID 15627515, 25833952]; GAST [PMID 9277405, 25833952]; IL1B [PMID 21320518, 25833952]; IL2 [PMID 21320518, 25833952]; ITGB1BP2 [PMID 23184943, 25833952]; ITIH1 [PMID 16768462, 25833952]; ITIH2 [PMID 16768462, 25833952]; MARCO [PMID 18836211, 25833952]; MGP [PMID 18369157, 25833952]; MMP2 [PMID 22314268, 25833952]; MMP9 [PMID 22314268, 25833952]; OCLN [PMID 11054866, 25833952].
CXCL5 changes the state of PCDH19 [PMID 18469813, 25833952]; PRL [PMID 6197504, 25833952]; PRLR [PMID 6197504, 25833952]; PTK2 [PMID 10640419, 11054866, 25833952, 29803841]; RYR1 [PMID 15381065, 15628869, 25833952]; S100A13 [PMID 16766622, 25833952]; S100A2 [PMID 17239974, 25833952]; S100A8 [PMID 17050004, 25833952]; S100A9 [PMID 17050004, 25833952]; SOD1 [PMID 25833952]; SUGT1 [PMID 23184943, 25833952]; TJP1 [PMID 11054866, 25833952]; TNFAIP6 [PMID 16768462, 25833952]; TNNC1 [PMID 18212018, 25833952]; UMOD [PMID 25833952, 35263610]; WNT5A [PMID 24658506, 25833952].
CXCL5 has its expression controlled by HMGB1 [PMID 35550411]; HSPA1A [PMID 35550411]; IL1B [PMID 32613381]; INS [PMID 28628672, 32613381]; NAT10 [PMID 35877022]; NOG [PMID 27188386]; TGFB1 [PMID 30165855]; TNF [PMID 32613381].
CXCL5 has its state changed by AGL [PMID 24700805, 32613381]; AHR [PMID 8738555, 32613381]; AKR1C3 [PMID 21910479, 33491125]; AKR7A2 [PMID 21910479, 33491125]; ALB [PMID 11961005, 33491125]; ALOX5 [PMID 10698703, 33491125]; AOC3 [PMID 16081681, 33491125]; APP [PMID 12192006, 24276282, 33491125]; ATP7A [PMID 29058724, 33491125]; CAT [PMID 7491977, 9825118, 11297530, 11641398, 18930813, 19231354 and 7 more]; CSF2 [PMID 33491125, 37871686]; CTSS; CYP1A1 [PMID 25061110, 33491125]; CYP1A2 [PMID 25061110, 33491125]; CYP2C9 [PMID 25061110, 33491125]; CYP2D6 [PMID 25061110, 33491125]; CYP2E1 [PMID 25061110, 33491125]; CYP3A4 [PMID 25061110, 33491125]; CYP4A11 [PMID 25061110, 33491125]; DCXR [PMID 28595002, 33491125]; DEK [PMID 28558019, 32613381]; ESR1 [PMID 31520823, 32613381]; FAM66C [PMID 32613381, 34418280]; FGF21 [PMID 15902306, 32613381]; G3BP1 [PMID 32613381, 35945655].
CXCL5 has its state changed by GPX1 [PMID 8824885, 33491125]; HIF1A [PMID 18832182]; HNF1B [PMID 32613381, 32623698]; HTN3 [PMID 18975018, 33491125]; IAPP [PMID 23793354, 33491125]; IFNG [PMID 24518246, 33491125]; IGF1 [PMID 22843358, 29330302, 32613381, 33491125]; IL13 [PMID 24518246, 33491125]; IL1B [PMID 10802230, 32613381, 33491125]; INS [PMID 3511099, 7956951, 8725009, 8895337, 9589670, 11162573 and 22 more]; KCND2 [PMID 32613381, 34418280]; LPL [PMID 20628023, 32613381]; MIR23B [PMID 32613381, 34418280]; NAT2 [PMID 32613381]; NQO1 [PMID 9343371, 15044633, 33491125]; NR0B2 [PMID 22062806, 32613381]; NR1I2 [PMID 24204015, 26616219, 32613381]; NUPR1 [PMID 16822955, 32613381]; PKM [PMID 22574221, 32613381]; PON2 [PMID 16185677, 32613381]; POR [PMID 20561902, 21215309, 25061110, 27558805, 29058724, 33491125]; PPARA [PMID 20404010, 32613381]; PPARG [PMID 32613381, 32623698]; PRDX1 [PMID 33491125]; PRKCD [PMID 25523949, 33491125].
CXCL5 has its state changed by PRNP [PMID 17112476, 33491125]; PTGS2 [PMID 18832182]; RBP4 [PMID 31228551, 32613381]; RETN [PMID 14671216, 32613381]; RNASEL [PMID 24651439, 32613381]; SGK2 [PMID 24204015, 32613381]; SIRT6 [PMID 33491125, 36356655]; SLC2A1 [PMID 21265952, 23615963, 32613381]; SLC45A4 [PMID 29058724, 33491125]; SLC5A1 [PMID 23927891, 32613381]; SNCA [PMID 33491125]; SOD1 [PMID 8824885, 33491125]; SOD2 [PMID 10464329, 11297530, 12538496, 16162655, 16910777, 18930813 and 5 more]; TBC1D1 [PMID 18931681, 32613381]; TNF [PMID 7534305, 7956951, 9374527, 10802230, 12723939, 19608869 and 4 more]; VEGFA [PMID 31162603, 33491125]; YWHAZ [PMID 32613381, 35945655].
CXCL5 is affected by 1-nitropyrene [PMID 19428942]; 17beta-estradiol [PMID 30165855]; 2,2',4,4',5,5'-hexachlorobiphenyl [PMID 23146750]; 2,2',4,4'-Tetrabromodiphenyl ether [PMID 23146750]; 2,3,7,8-tetrachlorodibenzodioxine [PMID 16054899, 19692669, 21441140, 26862745, 28973351, 32553695]; 3,3',4,4',5-pentachlorobiphenyl [PMID 19692669, 23146750]; 3-isobutyl-1-methyl-7H-xanthine [PMID 28628672]; 4-hydroxynon-2-enal [PMID 12419474]; 5-aza-2'-deoxycytidine [PMID 20562917]; Arsenic [PMID 19962721]; Arsenic Trioxide [PMID 22521957]; BKM120 [PMID 36139627]; Glucose [PMID 32613381]; NSC 23766 [PMID 36009428]; Primycin [PMID 28916286]; Rosiglitazone [PMID 32613381]; S-(1,2-dichlorovinyl)-L-cysteine [PMID 35811015]; Sodium oleate [PMID 32613381]; Zinc deficiency [PMID 16979875]; amphotericin B [PMID 28534445]; aripiprazole [PMID 31476115]; aristolochic acid A [PMID 33212167]; belinostat [PMID 26272509, 27188386]; benzene [PMID 33064461]; benzo[a]pyrene [PMID 27901495].
CXCL5 is affected by bezafibrate [PMID 32613381]; bis(2-chloroethyl) sulfide [PMID 33491125]; bisphenol A [PMID 28628672, 31601247, 31715268]; bisphenol F [PMID 28628672]; butanal [PMID 26079696]; cadmium atom [PMID 21120746]; cannabidiol [PMID 31250491, 36519830]; cannabinoid [PMID 31250491]; cisplatin [PMID 27392435]; clozapine [PMID 17346280]; cobalt dichloride [PMID 19376846, 23052192]; cordycepin [PMID 19056796]; crocidolite asbestos [PMID 18687144, 24160326, 25757056]; deoxynivalenol [PMID 27757495]; dexamethasone [PMID 28628672]; dorsomorphin [PMID 27188386]; doxorubicin [PMID 29803840]; entinostat [PMID 26272509, 27188386]; fluoride salt [PMID 19962721]; hexadecanoic acid [PMID 32613381]; hydrogen peroxide [PMID 32949572, 33491125]; hydrolysable tannin [PMID 15976037]; indometacin [PMID 28628672]; lipopolysaccharide [PMID 19428942, 21356202, 22687549]; malathion [PMID 37047231].
CXCL5 is affected by methylmercury chloride [PMID 24213012, 28001369, 34328791]; mifepristone [PMID 17584828]; nickel dichloride [PMID 17312168]; nickel sulfate [PMID 18832182]; ozone [PMID 14754758, 18417511, 21543283, 25658374, 26342085, 30848106 and 1 more]; panobinostat [PMID 26272509, 27188386]; paracetamol [PMID 26690555]; paraoxon [PMID 24413757]; pentachlorophenol [PMID 35550411]; peptidoglycan [PMID 15860229]; pesticide [PMID 27406225]; phenylmercury acetate [PMID 26272509, 27188386]; phorbol 13-acetate 12-myristate [PMID 16979875]; pioglitazone [PMID 32613381]; pirinixic acid [PMID 18518955]; poly(ethylene glycol) [PMID 24888373]; polychlorobiphenyl [PMID 21334430]; progesterone [PMID 18070364]; propanal [PMID 26079696]; ritonavir [PMID 26626330]; salubrinal [PMID 29053414]; saroglitazar [PMID 32613381]; silicon dioxide [PMID 19428942, 22431001, 23221170, 24211531, 25351596, 25895662 and 1 more]; sotorasib [PMID 36139627]; testosterone [PMID 33359661].
CXCL5 is affected by trametinib [PMID 36139627]; trichostatin A [PMID 20562917, 24935251, 26272509]; tungsten molecular entity [PMID 28666766]; valproic acid [PMID 23179753, 24383497, 24935251, 25979313, 26272509, 27188386]; vorinostat [PMID 26272509, 27188386]; zinc dichloride [PMID 19428942]; zinc sulfate [PMID 16330358]; zoledronic acid [PMID 24714768].
CXCL5 is in a complex with CXCR2.